MNXR163799: 3beta-hydroxysteroid-4beta-carboxylate:NADP+ 3-oxidoreductase (decarboxylating)

Reaction: CO2 (MNXM13) + H(+) (MNXM1) + NADPH (MNXM738702) + 4alpha-Methyl-3-oxosteroid (MNXM814743) = NADP(+) (MNXM5) + 3beta-Hydroxy-4alpha-methylsteroid-4beta-carboxylate (MNXM814742)
Mass and charge balanced.
Compounds:
- CO2 (MNXM13; chebi:16526), CO2, charge 0, SMILES O=C=O
- H(+) (MNXM1; mnx:PROTON), H, charge 1, SMILES [H+]
- NADPH (MNXM738702; chebi:57783), C21H26N7O17P3, charge -4, SMILES NC(=O)C1=CN([C@@H]2O[C@H](COP(=O)([O-])OP(=O)([O-])OC[C@H]3O[C@@H](N4C=NC5=C4N=CN=C5N)[C@H](OP(=O)([O-])[O-])[C@@H]3O)[C@@H](O)[C@H]2O)C=CC1
- 4alpha-Methyl-3-oxosteroid (MNXM814743; keggC:C22107), C20H32O, charge 0, SMILES C[C@@H]1C(=O)CCC2(C)C3CCC4(C)CCCC4C3CCC12
- NADP(+) (MNXM5; chebi:58349), C21H25N7O17P3, charge -3, SMILES NC(=O)C1=CC=C[N+]([C@@H]2O[C@H](COP(=O)([O-])OP(=O)([O-])OC[C@H]3O[C@@H](N4C=NC5=C4N=CN=C5N)[C@H](OP(=O)([O-])[O-])[C@@H]3O)[C@@H](O)[C@H]2O)=C1
- 3beta-Hydroxy-4alpha-methylsteroid-4beta-carboxylate (MNXM814742; keggC:C22106), C21H34O3, charge 0, SMILES CC12CCCC1C1CCC3C(C)(CC[C@H](O)[C@]3(C)C(=O)O)C1CC2
EC numbers: 1.1.1.417 (3beta-hydroxysteroid-4beta-carboxylate 3-dehydrogenase (decarboxylating))

The same reaction in each source database:
- KEGG R12362 (3beta-hydroxysteroid-4beta-carboxylate:NADP+ 3-oxidoreductase (decarboxylating)): 3beta-Hydroxy-4alpha-methylsteroid-4beta-carboxylate + NADP+ <=> 4alpha-Methyl-3-oxosteroid + NADPH + CO2 + H+
